COVID-19 Causing ARDS: Exploring the Possibility of Preventing and Treating SARS-CoV-2
Mechanism of COVID-19 Causing ARDS: Exploring the Possibility of Preventing and Treating SARS-CoV-2. Jiajing Zheng, et al. Front Cell Infect Microbiol. 2022;12:931061. PMC9237249, F2

SARS-CoV-2 enters cells through ACE2 receptors, and ACE2 increases capillary permeability, allowing more SARS-CoV-2 to enter cells, which in turn induces the development of ARDS. COVID-19 activated an immune response in which NK cells, CD4+ T lymphocytes, CD8+ T lymphocytes and B cells reacted immunologically in COVID-19 patients, causing the production of cytokines IL-6, IL-1β, TNF, etc. Reducing COVID-19 infection and prevent ARDS through Fas/FasL pathway, JAK/STAT pathway, and NF-κB pathway. Helping patients to prevent and treat COVID-19 by increasing type I interferon and vitamin D.

Text mining of the figure suggests these Homo sapiens genes: FAS, ACE2, TNF
Text mining of the figure suggests these Mus musculus genes: Fasl, Fas, Ace2, Tnf
